Pathway figure: Model proposed for the effect of NO on nitrate reductase activity (NRA)
Paper: Differential regulatory role of nitric oxide in mediating nitrate reductase activity in roots of tomato (Solanum lycocarpum). Chong Wei Jin, et al. Ann Bot. 2009 Jul;104(1):9-17. PMC2706727, F7

Caption: Model proposed for the effect of NO on nitrate reductase activity (NRA). In low-level nitrate supply conditions, NRA was stimulated by the basal endogenous NO or the NO induced by chemical compounds via a post-translational regulatory pathway. However, in high-level nitrate supply conditions, the NRA was inhibited by the basal endogenous NO also via a post-translational regulatory pathway. The role of the physiological processes on nitrate assimilation and NO synthesis in conditions of low and high levels of nitrate supply speculated on above should be further studied. A red ‘ × ’ in the figure denotes that the pathway is not acted on by NO, and ‘NR’ denotes the enzyme protein of nitrate reductase.
